Organism: Homo sapiens
Source: HGNC, functional category of intercellular communication

Members (52):
- ABCC1, ABCC10, ABCC11, ABCC12, ABCC2, ABCC3, ABCC4, ABCC5, ABCC6, ABCC8, ABCC9, ABCG1, ABCG2, ABCG4, ABCG5, ABCG8, AQP1, AQP10, AQP11, AQP12A, AQP12B, AQP2, AQP3, AQP4, AQP5, AQP6, AQP7, AQP8, AQP9, ATP12A, ATP1A1, ATP1A2, ATP1A3, ATP1A4, ATP1B1, ATP1B2, ATP1B3, ATP4A, ATP4B, BEST1, BEST2, BEST3, BEST4, CFTR, MIP, NKAIN1, NKAIN2, NKAIN3, NKAIN4, PANX1
- PANX2, PANX3

Category: transporter